Polypeptide chain elongation in Reclinomonas americana

Class: Protein biosynthesis

Member: Elongation factor Tu, mitochondrial, gene TUFA, UniProt O21245, EC 3.6.5.3
  GTP + H2O => GDP + phosphate + H(+) [RHEA:19669]
  Location: Mitochondrion matrix
  Evidence for the pathway: by similarity
